Pathway figure: Association of cytoplasmic peptidyl Cys with functional networks according to reduction and oxidation of Cys residues
Paper: Protein Cysteines Map to Functional Networks According to Steady-state Level of Oxidation. Young-Mi Go, et al. J Proteomics Bioinform. 2011 Oct 30;4(10):196-209. PMC3352318, F4
Automatic matches of the figure's words to Homo sapiens gene names (unchecked): TUBA1A, TUBB, STK39, HSPH1, CCT4, PGK1, MYO1C, ALDOA, PPP2R1A, ACTB, ANXA4, CCT7, LDHA, CLTC, ACTN4, FLNA, PLEC, PEBP1, FLNB, AIMP2, RPS3, CAP1, DIAPH1, G6PD, EIF2S3, EIF2S2, CAND1, FASN, RPL10A, PABPC4, ATP1A1, LDHB, MIF, ANXA1, YWHAZ, EPCAM, YWHAQ, EEF1B2, YWHAH, PPIA

Caption: Association of cytoplasmic peptidyl Cys with functional networks according to reduction and oxidation of Cys residues. Percent reduction values for the 20% most reduced Cys (Panel A) and the 20% most oxidized Cys (Panel B) were analyzed by Ingenuity Pathway Analysis (IPA). In this analysis, symbols with colors represent proteins associated with peptides identifed with percent oxidation data in . Open symbols represent components of the functional network for which data were not available. Asterisks indicate that multiple identifers in the dataset fle map to a single gene/chemical in the global molecular network. In A, the top network associations of the most highly reduced Cys were with cancer, gastrointestinal disease, cellular assembly and organization and protein synthesis (Score 58). A large number of these proteins are associated with the cytoskeleton. In B, the most oxidized peptides had network associations with cancer, cell signaling and post-translational modifcation (Score 51). Abbreviations: ACTB, beta-actin; ACTN4, alpha-actinin-4; AIMP2, aminoacyl tRNA synthase complex-interacting multifunctional protein 2; ALDOA, fructose-bisphosphate aldolase A; AMPK, 5’-AMP-activated protein kinase; ANXA1, annexin A1; ANXA4, annexin A4; ATP1A1, sodium/potassium-transporting ATPase subunit alpha-1; CAND1, cullin-associated NEDD8-dissociated protein 1; CAP1, adenylyl cyclase-associated protein 1; CCT4, T-complex protein 1 subunit delta; CCT5, T-complex protein 1 subunit epsilon; CCT7, T-complex protein 1 subunit eta (TCP-1-eta); CLTC, clathrin heavy chain 1; CTPS, CTP synthase 1; DIAPH1, protein diaphanous homolog 1; EEF1B2, eukaryotic elongation factor 1-beta; EIF2S2, eukaryotic translation initiation factor 2 subunit 2; EIF2S3, eukaryotic translation initiation factor 2 subunit 3; EPCAM, epithelial cell adhesion molecule; EPRS, bifunctional aminoacyl-tRNA synthetase; FASN, fatty acid synthase; FKBP4, peptidyl-prolyl cis-trans isomerase; FLNA, flamin A; FLNB, flamin B; G6PD, glucose 6-phosphate 1-dehydrogenase; HSPH1, heat shock protein 105 kDa; LDHA, L-lactate dehydrogenase A chain; LDHB, L-lactate dehydrogenase B chain; MIF, macrophage migration inhibitory factor; MIR1, E3 ubiquitin-protein ligase; MYO1C, myosin-Ic (myosin I beta); PABPC4, polyadenylate-binding protein 4; PEBP1, phosphatidylethanolamine-binding protein 1; PGK1, phosphoglycerate kinase 1; PLA2, phospholipase A2; PLEC, plectin; PP1A, serine/threonine-protein phosphatase PP1-alpha catalytic subunit; RPS3, 40S ribosomal protein S3; STK39, STE20/SPS1-related proline-alanine-rich protein kinase; TCP1, T-complex protein 1 subunit alpha; TUBA1A, tubulin alpha-1A chain; TUBA4A, tubulin alpha-4A chain; TUBB, tubulin beta; UBA1, ubiquitin-like modifer-activating enzyme 1; YWHAH, 14-3-3 protein eta; YWHAZ, 4-3-3 protein zeta/delta.
